Pathway: protoporphyrin-IX biosynthesis
Organism: Escherichia coli O81 (strain ED1a)

Class: Porphyrin-containing compound metabolism

Sub-pathway: 5-aminolevulinate from L-glutamyl-tRNA(Glu)
Step 1 of 2: Glutamyl-tRNA reductase, gene hemA (ECED1_1358), UniProt B7MTZ4, EC 1.2.1.70
  (S)-4-amino-5-oxopentanoate + tRNA(Glu) + NADP(+) = L-glutamyl-tRNA(Glu) + NADPH + H(+) [RHEA:12344]
  Evidence for the pathway: by sequence model
Step 2 of 2: Glutamate-1-semialdehyde 2,1-aminomutase, gene hemL (ECED1_0160), UniProt B7MP16, EC 5.4.3.8
  (S)-4-amino-5-oxopentanoate = 5-aminolevulinate [RHEA:14265]
  Cofactors: pyridoxal 5'-phosphate
  Location: Cytoplasm
  Evidence for the pathway: by sequence model

Sub-pathway: coproporphyrinogen-III from 5-aminolevulinate
Step 2 of 4: Porphobilinogen deaminase, gene hemC (ECED1_4490), UniProt B7N295, EC 2.5.1.61
  4 porphobilinogen + H2O = hydroxymethylbilane + 4 NH4(+) [RHEA:13185]
  Cofactors: dipyrromethane
  Function: Tetrapolymerization of the monopyrrole PBG into the hydroxymethylbilane pre-uroporphyrinogen in several discrete steps.
  Evidence for the pathway: by sequence model
Step 4 of 4: Uroporphyrinogen decarboxylase, gene hemE (ECED1_4704), UniProt B7N2J9, EC 4.1.1.37
  uroporphyrinogen III + 4 H(+) = coproporphyrinogen III + 4 CO2 [RHEA:19865]
  Location: Cytoplasm
  Function: Catalyzes the decarboxylation of four acetate groups of uroporphyrinogen-III to yield coproporphyrinogen-III.
  Evidence for the pathway: by sequence model

Sub-pathway: protoporphyrinogen-IX from coproporphyrinogen-III (O2 route)
Step 1 of 1: Oxygen-dependent coproporphyrinogen-III oxidase, gene hemF (ECED1_2878), UniProt B7MY86, EC 1.3.3.3
  coproporphyrinogen III + O2 + 2 H(+) = protoporphyrinogen IX + 2 CO2 + 2 H2O [RHEA:18257]
  Cofactors: Mn(2+)
  Location: Cytoplasm
  Function: Involved in the heme biosynthesis. Catalyzes the aerobic oxidative decarboxylation of propionate groups of rings A and B of coproporphyrinogen-III to yield the vinyl groups in protoporphyrinogen-IX.
  Evidence for the pathway: by sequence model
